Drug induction of bile acid pathway
Organism: Homo sapiens. WikiPathways WP2289.
Classified as: drug pathway; hepatocyte; bile acid signaling pathway

Several drug (e.g. chlozapine) and their inhibitory effects on targets of the bile acid production pathway.

Steps of the pathway:
- (Troglitazone, Cyclosporin, Digoxin, Clarithromyci, Erythromycin, Silybin, Glyburide) -| (SLC51A, SLC51B)
- (Troglitazone, Cyclosporin, Digoxin, Clarithromyci, Erythromycin, Silybin, Glyburide) -| ABCB1
- ABCB1 -> (BA-R, Phospholipids)
- (Glycocholic acid, Taurocholic acid, Bilirubin, Isoursodeoxycholic acid) -> Bile acids (inhibited by Deoxycholic acid, (Troglitazone, Cyclosporin, Digoxin, Clarithromyci, Erythromycin, Silybin, Glyburide))
- Bile acids => (BA-R, Phospholipids) (inhibited by (Clozapine, Methylprednisolone, Cimetidine))
- Bile acids -> (NR1H4, VDR, NR1I3, NR1I2) (dashed line)
- Cholesterol -> Bile acids (with CYP7A1)
- (Chlorpromazine, Ezetimibe, Tetrahydrocortisone, Tacrolimus, Trabectedin, Phomin, Colchicine, Ranitidine, Oxiglutatione) -| ABCB1
- NR1H4 [nucleus] -| (SLCO1B1, SLC10A1)
- NR1H4 [nucleus] -> (SULT2A1, CYP3A4, BAAT)
- NR1H4 [nucleus] -| CYP7A1
- VDR [nucleus] -> (SULT2A1, CYP3A4, BAAT)
- VDR [nucleus] -| CYP7A1
- NR1I2 [nucleus] -> ABCB11
- NR1I2 [nucleus] -> ABCC2
- NR1I2 [nucleus] -| CYP7A1
- NR1I3 [nucleus] -> (SULT2A1, CYP3A4, BAAT)
- NR1I3 [nucleus] -> ABCC2
- NR1I3 [nucleus] -> ABCC3
- NR1I3 [nucleus] -> ABCB1

Gene products (17): SLCO1B1, SULT2A1, CYP3A4, SLC10A1, CYP7A1, BAAT, ABCB1, NR1H4, SLC51A, VDR, NR1I3, NR1I2, SLC51B, ABCC4, ABCB11, ABCC3, ABCC2

Small molecules: Chlorpromazine, Bile acids, Ezetimibe, Troglitazone, Cholesterol, BA-R, Tetrahydrocortisone, Cyclosporin, Glycocholic acid, Clozapine, Taurocholic acid, Bilirubin, Isoursodeoxycholic acid, Deoxycholic acid, Methylprednisolone, Cimetidine, Phospholipids, Digoxin, Clarithromyci, Erythromycin, Silybin, Glyburide, Tacrolimus, Trabectedin, Phomin, Colchicine, Ranitidine, Oxiglutatione

Diagram labels: Hepatic uptake; Synthesis; Conjugation; Secretion; Sensing; Bile; Bile duct; Hepatocyte
References:
- NGP E-Magazine (2012) Mechanistic Disease Modeling http://www.ngpharma.com/article/Mechanistic-Disease-Modeling/.